N-succinyl-LL-2,6-diaminoheptanedioate amidohydrolase
KEGG reaction R02734

Equation
N-Succinyl-LL-2,6-diaminoheptanedioate + H2O <=> Succinate + LL-2,6-Diaminoheptanedioate

Compounds
- H2O (C00001, H2O)
- Succinate (C00042, C4H6O4)
- LL-2,6-Diaminoheptanedioate (C00666, C7H14N2O4)
- N-Succinyl-LL-2,6-diaminoheptanedioate (C04421, C11H18N2O7)

Substrate-product pairs
- LL-2,6-Diaminoheptanedioate / N-Succinyl-LL-2,6-diaminoheptanedioate (RC00064)
- Succinate / N-Succinyl-LL-2,6-diaminoheptanedioate (RC00090)

Pathways
- Lysine biosynthesis (map00300)
- Metabolic pathways (map01100)
- Microbial metabolism in diverse environments (map01120)
- Biosynthesis of amino acids (map01230)

Modules
- Lysine biosynthesis, succinyl-DAP pathway, aspartate => lysine (M00016)

Enzymes
- succinyl-diaminopimelate desuccinylase (EC 3.5.1.18)

Orthologs
- succinyl-diaminopimelate desuccinylase (dapE, K01439): E. coli dapE

Cross-references
- RHEA: 22611
